Curated chemical-gene interactions, Comparative Toxicogenomics Database
Organism: Mus musculus

The compound results in increased expression of mRNA:
- Aldh1a2, Cyp26a1, Msmo1, Tubb3 (PMID 34737147)

The compound results in decreased expression of protein:
- Myh14 (PMID 34737147)

The compound results in increased expression of protein:
- Tfap2a (PMID 34737147)

Effects on cell and tissue processes:
- the compound results in increased negative regulation of cardiac muscle cell contraction, in Embryonic Stem Cells, Myocytes, Cardiac, Embryoid Bodies (PMID 34737147)
- the compound results in increased negative regulation of cardiac muscle cell differentiation, in Embryonic Stem Cells, Myocytes, Cardiac, Embryoid Bodies (PMID 34737147)
- the compound results in increased negative regulation of cell population proliferation, in Embryonic Stem Cells (PMID 34737147)
- the compound results in decreased neuron projection morphogenesis, in Embryonic Stem Cells, Myocytes, Cardiac, Embryoid Bodies (PMID 34737147)

Compound: spiroxamine (MeSH C510887)
